Pathway figure: Roles of five types of decidual innate immune cells in the regulation of labor initiation and PTB
Paper: The landscape of decidual immune cells at the maternal–fetal interface in parturition and preterm birth. Mu Lv, et al. Inflamm Res. 2025 Mar 4;74(1). PMC11880140, F2
Automatic matches of the figure's words to Homo sapiens gene names (unchecked): TLR2, MICE, RAG1

Caption: Schematic diagram of the roles of five types of decidual innate immune cells in the regulation of labor initiation and PTB. a Decidual neutrophils release inflammatory mediators and MMPs that degrade the extracellular matrices of the fetal membrane, thereby promoting fetal delivery [37, 38]. Higher TLR-2 and TLR-4 expression on the surface of maternal neutrophils is associated with sPTB through triggering an inflammatory response [21]. In addition, neutrophils play a central role in cervical maturation [39]. b Compared with the TL group, the PTL group presented a reduced number of M2 macrophages and increased TNF-α expression in proinflammatory M1 macrophages in the decidua [40]. In a mouse model of sPTB, decidual macrophages were found to be polarized to the M1 subtype through activation of the Notch signaling pathway [41]. c In the third trimester of pregnancy, mast cells can secrete histamine and serotonin through degranulation to regulate myometrium contraction, alter microvasculature, triggers type I hypersensitivity reactions and degrade proteins [42]. MCAS is a chronic multisystem disease that mediates abnormal accumulation of mast cells and abnormal secretion of mediators [43]. d In human, the abundance of CD56dimCD16+ dNK cells increased during the third trimester, whereas the abundance of CD56brightCD16− dNK cells did not change significantly [44]. In mouse models, the TNFα-IL-10 axis of uterine NK cells plays an important role in the occurrence of sPTB [45]. e DEC-205+ DCs can activate iNKT cells. DCs regulate the Th1/Th2 balance to maintain Th2 polarization, with an increase in the production of IL10. Uterine DC activation was found in T and B cell-deficient (Rag1−/−) mice given LPS injections to trigger PTB. MCAS, mast cell activation syndrome
